Regulon: PurR regulon
Species: Erwinia amylovora ATCC 49946
Database: RegPrecise 3
Biological process: Purine metabolism
Effector: Hypoxanthine; Guanine
Regulator family: LacI
Regulator locus tag: EAM_1663
Regulog: PurR - Enterobacteriales
Regulator type: Transcription factor
Regulation mode: repressor
Size: 34 genes in 24 operons
Method: comparative genomics reconstruction; positions are relative to the first gene's start codon

Regulated operons:
Operon xanP
  Site: TAGCAAACGATTGCTT at -69 (score 4.6)
  xanP (EAM_0040): xanthine/uracil permease, NCS2 family
Operon cvpA-purF-ubiX
  Site: ACGCAAACGTTTTCTT at -92 (score 5.9)
  cvpA (EAM_2319): membrane protein required for colicin V production
  purF (EAM_2318): amidophosphoribosyltransferase
  ubiX (EAM_2317): 3-octaprenyl-4-hydroxybenzoate decarboxylase
Operon tsx
  Site: AGGCAATCGTTTACCC at -290 (score 5.1)
  tsx (EAM_2589): nucleoside-specific channel-forming protein
Operon purH-purD
  Site: GCGCAAACGTTTTCGC at -144 (score 5.7)
  purH (EAM_0249): phosphoribosylaminoimidazolecarboxamide formyltransferase / IMP cyclohydrolase
  purD (EAM_0248): phosphoribosylamine--glycine ligase
Operon purA
  Sites: GCGCAATCGTATGCTA at -80 (score 4.2); AAGCAATCGGTGATTT at -21 (score 4.6)
  purA (EAM_0441): adenylosuccinate synthetase
Operon purE-purK
  Site: ACGCAACCGTTTTCCT at -111 (score 5.5)
  purE (EAM_1060): phosphoribosylaminoimidazole carboxylase catalytic subunit
  purK (EAM_1059): phosphoribosylaminoimidazole carboxylase ATPase subunit
Operon purM-purN
  Site: TCGCAAACGTTTGCTT at -84 (score 5.1)
  purM (EAM_2441): phosphoribosylformylglycinamidine cyclo-ligase
  purN (EAM_2442): phosphoribosylglycinamide formyltransferase 1
Operon ydiJ
  Site: ACGCAATCGATTCTCA at -35 (score 4)
  ydiJ (EAM_1648): predicted FAD-linked oxidoreductase
Operon serA
  Site: AGGCAATCGTTTTTAT at -213 (score 4.8)
  serA (EAM_2798): D-3-phosphoglycerate dehydrogenase
Operon purP
  Site: GCGCAATCGGTTGCGA at -99 (score 4.8)
  purP (EAM_3460): high affinity adenine permease
Operon purT
  Site: ACGCAAACGTTTTCGT at -58 (score 6)
  purT (EAM_1994): phosphoribosylglycinamide formyltransferase 2
Operon purL
  Site: GCGCAAACGGTTTCGT at -104 (score 5.6)
  purL (EAM_2502): phosphoribosylformylglycinamidine synthase
Operon guaB-guaA
  Site: AGGCAATCGATTACGG at -78 (score 4.9)
  guaB (EAM_2465): inosine-5'-monophosphate dehydrogenase
  guaA (EAM_2464): GMP synthase
Operon purC
  Site: ACGTAAACGATTGCTT at -151 (score 4.6)
  purC (EAM_2430): phosphoribosylaminoimidazole-succinocarboxamidesynthase
Operon yhhQ
  Site: GTCCAAAAGATTTCGC at -164 (score 3.8)
  yhhQ (EAM_3301): conserved inner membrane protein
Operon carA-carB
  Site: AGACAACCGATTTTAT at -239 (score 3.9)
  carA (EAM_0660): carbamoyl-phosphate synthase small subunit
  carB (EAM_0661): carbamoyl-phosphate synthase large subunit
Operon pyrB-pyrI
  Site: AAGCAAACGATCACCT at -285 (score 4.5)
  pyrB (EAM_3054): aspartate carbamoyltransferase catalytic subunit
  pyrI (EAM_3055): aspartate carbamoyltransferase, regulatory subunit
Operon pyrD
  Site: AAATAAACGTTTTTTA at -101 (score 3.8)
  pyrD (EAM_1366): dihydroorotate dehydrogenase
Operon glyA
  Site: AGCCAATCGTTTGCGT at -129 (score 4.5)
  glyA (EAM_2497): serine/glycine hydroxymethyltransferase
Operon prs
  Site: AAGAAATCGTTTTCGC at -399 (score 4.8)
  prs (EAM_1582): ribose-phosphate pyrophosphokinase
Operon purB
  Site: ACGCAAACGCTTTCCT at 184 (score 5.1)
  purB (EAM_1515): adenylosuccinate lyase
Operon yjcD
  Site: ATAAAAACGTTTGCCT at -146 (score 3.8)
  yjcD (EAM_0319): putative xanthine/uracil permease
Operon purR
  Site: AGGCAAACGATTAACA at -62 (score 4.3)
  purR (EAM_1663): purine nucleotide synthesis repressor
Operon gcvT-gcvH-gcvP
  Site: AGGGTAACGTTTGCGT at -74 (score 4)
  gcvT (EAM_2791): Glycine cleavage system, aminomethyltransferase (EC 2.1.2.10)
  gcvH (EAM_2790): Glycine cleavage system, aminomethyl moiety carrier protein
  gcvP (EAM_2789): Glycine cleavage system, glycine decarboxylating dehydrogenase (EC 1.4.4.2)
